Relations of Homo sapiens FAM117B in Comparative Toxicogenomics Database, through Pathway Commons
Gene-to-gene relations here were derived automatically, often by joining two papers through a shared chemical. They need not mean that one gene acts on the other.

FAM117B has its expression controlled by NOG [PMID 27188386].
FAM117B is affected by Arsenic [PMID 18414638]; Arsenic Trioxide [PMID 20458559]; FR900359 [PMID 37730182]; N(alpha)-methyl-L-tryptophan [PMID 31054353]; all-trans-retinoic acid [PMID 33167477]; aristolochic acid A [PMID 33212167]; benzo[a]pyrene [PMID 27901495]; benzo[a]pyrene diol epoxide I [PMID 26238291]; bis(2-ethylhexyl) phthalate [PMID 31163220]; cadmium atom [PMID 35301059]; caffeine [PMID 35688186]; cisplatin [PMID 27594783]; coumarin [PMID 35688186]; cyclosporin A [PMID 19770486, 20106945]; dioxygen [PMID 26516004]; dorsomorphin [PMID 27188386]; doxorubicin [PMID 29803840]; ethyl methanesulfonate [PMID 23649840]; formaldehyde [PMID 23649840]; hexadecanoic acid [PMID 28073184]; hydroquinone [PMID 31256213]; methyl methanesulfonate [PMID 23649840]; methylmercury chloride [PMID 28001369]; nickel sulfate [PMID 22714537]; phenylmercury acetate [PMID 26272509, 27188386].
FAM117B is affected by quercetin [PMID 21632981]; sunitinib [PMID 31533062]; urethane [PMID 28818685]; valproic acid [PMID 23179753, 25979313, 29154799].